EEPD1: innate immunity interactions
Curated in InnateDB. Organism: Homo sapiens.

APP interacts with EEPD1 (physical association). protein array, PMID 21832049